Candidate Homo sapiens genes, from OCR of the figure and alias matching: BMP6, HFE, HJV, TMPRSS6, SMAD7, SMAD5, SMAD1, SMAD4, ID1

Caption: Schematic representation showing proposed role of TMPRSS6 regulation by the BMP6-SMAD signaling pathway and iron via ID1. We propose that, in addition to being stimulated by several signals that inhibit hepcidin, such as iron deficiency, erythropoeitic drive, and hypoxia, TMPRSS6 expression is also stimulated indirectly by the hepcidin activators BMP6 and iron. Stimulation by BMP6 and/or iron induces an increase of the BMP6-HJV-SMAD pathway activity, possibly through a mechanism involving HFE and transferrin receptor 2 (TFR2), leading to binding of SMAD complexes to BMP-responsive elements (BMP-REs) on the hepcidin promoter and up-regulation of hepcidin transcription. In parallel, BMP6-SMAD pathway directly up-regulates SMAD7 and ID1 transcription. ID1 induction leads to the up-regulation of TMPRSS6 expression. TMPRSS6 then serves as a negative feedback inhibitor of BMP-SMAD pathway activity and hepcidin expression by cleaving the BMP coreceptor HJV. Inhibitory SMAD7 can also act as a negative feedback inhibitor by blocking SMAD activation. By acting as negative feedback inhibitors, TMPRSS6 and SMAD7 are important to prevent excessive hepcidin increases in response to BMP6 and iron, thereby maintaining tight control of iron homeostasis. Abbreviations: BMPR indicates BMP receptor; TF-Fe, holotransferrin; sHJV, soluble hemojuvelin; and BMP-RE, BMP responsive element.
Paper: Regulation of TMPRSS6 by BMP6 and iron in human cells and mice. Delphine Meynard, et al. Blood. 2011 Jul 21;118(3):747-756. PMC3142910, F5
Pathway figure: Schematic representation showing proposed role of TMPRSS6 regulation by the BMP6-SMAD signaling pathway and iron via ID1
